kcnk13b (ZFIN:ZDB-GENE-040724-105)
GO-CAM causal activity model. Organism: Danio rerio.

Annotated activities:
- kcnk13b has outward rectifier potassium channel activity [direct assay: PMID 30472253]